Type: chemical
Organism: Homo sapiens

Targets:
[this chemical] down-regulates the activity of SLC6A2 by chemical inhibition. PMID 9537821
[this chemical] down-regulates the activity of SLC6A3 by chemical inhibition. PMID 9537821
[this chemical] down-regulates the activity of SLC6A4 by chemical inhibition. PMID 9537821

Regulator: clomipramine
Identifier: CHEBI:47780